APOE
Type: protein
Organism: Homo sapiens
Identifier: P02649
Protein name: Apolipoprotein E

Targets:
- APOE up-regulates the activity of MAPT by binding. PMID 7566652
- APOE up-regulates SORL1 by binding. PMID 11557679
- APOE up-regulates VLDLR by binding. PMID 11278667